Target: GAL
Organism: Homo sapiens
Identifier: P22466
Protein name: Galanin peptides

Regulation collected from pathway and interaction resources:
BTF3 (Transcription factor BTF3) inhibits GAL [SPIKE; PMID 9770544]
ESR1 (Estrogen receptor) acts on GAL [SPIKE; PMID 9348190]
Signalling regulators without a cited paper, each activates GAL: CRH [Wang]
CREB1 (Cyclic AMP-responsive element-binding protein 1) induces transcription of GAL [ExTRI, NTNU.Curated; PMID 24487089]
ESR1 (Estrogen receptor) induces transcription of GAL [ExTRI, PAZAR; PMID 9348190]
MYC (Myc proto-oncogene protein) induces transcription of GAL [HTRI, HTRIdb, DoRothEA confidence D; PMID 12695333]
Binding partners, no direction known: SGTA [HuRI, IntAct; PMID 25416956, 32296183]

Intercellular roles and location: ecm, extracellular, intracellular, ligand, secreted, transmembrane